MNXR138209: 2-dehydro-3-deoxygluconokinase

Reaction: H(+) + ADP + 2-dehydro-3-deoxy-6-phospho-D-gluconate = ATP + 2-dehydro-3-deoxy-D-gluconate
Mass and charge balanced.
Compounds:
- H(+) (MNXM1; mnx:PROTON), H, charge 1, SMILES [H+]
- ADP (MNXM40333; chebi:456216), C10H12N5O10P2, charge -3, SMILES NC1=NC=NC2=C1N=CN2[C@@H]1O[C@H](COP(=O)([O-])OP(=O)([O-])[O-])[C@@H](O)[C@H]1O
- 2-dehydro-3-deoxy-6-phospho-D-gluconate (MNXM649; chebi:57569), C6H8O9P, charge -3, SMILES O=C([O-])C(=O)C[C@H](O)[C@H](O)COP(=O)([O-])[O-]
- ATP (MNXM3; chebi:30616), C10H12N5O13P3, charge -4, SMILES NC1=NC=NC2=C1N=CN2[C@@H]1O[C@H](COP(=O)([O-])OP(=O)([O-])OP(=O)([O-])[O-])[C@@H](O)[C@H]1O
- 2-dehydro-3-deoxy-D-gluconate (MNXM440; chebi:57990), C6H9O6, charge -1, SMILES O=C([O-])C(=O)C[C@H](O)[C@H](O)CO
EC numbers: 2.7.1.13 (dehydrogluconokinase); 2.7.1.178 (2-dehydro-3-deoxyglucono/galactono-kinase); 2.7.1.45 (2-dehydro-3-deoxygluconokinase)

The same reaction in each source database:
- BiGG DDGLK (2-dehydro-3-deoxygluconokinase): 2-Dehydro-3-deoxy-D-gluconate 6-phosphate + ADP C10H12N5O10P2 + H+ = 2-Dehydro-3-deoxy-D-gluconate + ATP C10H12N5O13P3
- KEGG R01541 (ATP:2-dehydro-3-deoxy-D-gluconate 6-phosphotransferase): ATP + 2-Dehydro-3-deoxy-D-gluconate <=> ADP + 2-Dehydro-3-deoxy-6-phospho-D-gluconate
- MetaCyc DEOXYGLUCONOKIN-RXN: 2-dehydro-3-deoxy-D-gluconate + ATP => H+ + 2-dehydro-3-deoxy-D-gluconate 6-phosphate + ADP
- Rhea 14797: 2-dehydro-3-deoxy-D-gluconate + ATP = 2-dehydro-3-deoxy-6-phospho-D-gluconate + ADP + H(+)
- SABIO-RK 1705: ATP + 2-Dehydro-3-deoxy-D-gluconate = ADP + 6-Phospho-2-dehydro-3-deoxy-D-gluconate
- ModelSEED rxn01123 (ATP:2-dehydro-3-deoxy-D-gluconate 6-phosphotransferase; 2-dehydro-3-deoxygluconokinase; 2-keto-3-deoxy-D-gluconic acid kinase; 2-keto-3-deoxygluconate kinase; 2-keto-3-deoxygluconokinase; 2-keto-3-deoxygluconokinase (phosphorylating); R01541; ketodeoxygluconokinase): ATP + 2-keto-3-deoxygluconate = ADP + H+ + 2-Keto-3-deoxy-6-phosphogluconate
- VMH DDGLK: ATP + 2-Dehydro-3-deoxy-D-gluconate => h + ADP + 2-Dehydro-3-deoxy-D-gluconate 6-phosphate
